GDP-alpha-D-mannose biosynthesis in Aspergillus fumigatus (strain ATCC MYA-4609 / CBS 101355 / FGSC A1100 / Af293) (Neosartorya fumigata)

Class: Nucleotide-sugar biosynthesis

Sub-pathway: alpha-D-mannose 1-phosphate from D-fructose 6-phosphate
Step 1 of 2: Mannose-6-phosphate isomerase, gene pmi1, UniProt Q66WM4, EC 5.3.1.8
  D-mannose 6-phosphate = D-fructose 6-phosphate [RHEA:12356]
  Cofactors: Zn(2+)
  Location: Cytoplasm

Sub-pathway: GDP-alpha-D-mannose from alpha-D-mannose 1-phosphate (GTP route)
Step 1 of 1: Mannose-1-phosphate guanyltransferase, gene mpg1, UniProt Q4U3E8, EC 2.7.7.13
  alpha-D-mannose 1-phosphate + GTP + H(+) = GDP-alpha-D-mannose + diphosphate [RHEA:15229]
  Location: Cytoplasm
  Function: Involved in cell wall synthesis where it is required for glycosylation. Involved in cell cycle progression through cell-size checkpoint (By similarity).
